MNXR207213: reaction in the MetaNetX namespace

Reaction: L-leucine [side 1] + L-citrulline [side 2] = L-leucine [side 2] + L-citrulline [side 1]
Mass and charge balanced. Transport between compartments.
Compounds:
- L-leucine (MNXM1106761; chebi:57427), C6H13NO2, charge 0, SMILES CC(C)C[C@H]([NH3+])C(=O)[O-]
- L-citrulline (MNXM1582139; vmhM:citr_L), C6H13N3O3, charge 0, SMILES NC(=O)NCCC[C@H]([NH3+])C(=O)[O-]

The same reaction in each source database:
- VMH r2065: L-leucine [cytosol] + L-citrulline [extracellular] => L-citrulline [cytosol] + L-leucine [extracellular]
